# MALITSKY_MYB34_DN

Organism: Arabidopsis thaliana
Source: PlantGSEA

Down-regulated genes in MYB34 (Table S4 PubmedID:18829985)

In this study, transcriptomics and metabolomics Data were integrated in order to examine the regulation of glucosinolate (GS) biosynthesis in Arabidopsis (Arabidopsis thaliana) and its interface with pathways of primary metabolism. Our genetic material for analyses were transgenic plants overexpressing members of two clades of genes (ALTERED TRYPTOPHAN REGULatION1 [atR1]-like and MYB28-like) that regulate the aliphatic and indole GS biosynthetic pathways (AGs and IGs, respectively). We show that activity of these regulators is not restricted to the metabolic space surrounding GS biosynthesis but is tightly linked to more distal metabolic networks of primary metabolism. This suggests that with similarity to the regulators we have investigated here, other factors controlling pathways of secondary metabolism might also control core pathways of central metabolism. The relatively broad view of transcripts and metabolites altered in transgenic plants overexpressing the different factors underlined novel links of GS metabolism to additional metabolic pathways, including those of jasmonic acid, folate, benzoic acid, and various phenylpropanoids. It also revealed transcriptional and metabolic hubs in the "distal" network of metabolic pathways supplying precursors to GS biosynthesis and that overexpression of the atR1-like clade genes has a much broader effect on the metabolism of indolic compounds than described previously. While the reciprocal, negative cross talk between the methionine and tryptophan pathways that generate GSs in Arabidopsis has been suggested previously, we now show that it is not restricted to AGs and IGs but includes additional metabolites, such as the phytoalexin camalexin. Combining the profiling Data of transgenic lines with gene expression correlation analysis allowed us to propose a model of how the balance in the metabolic network is maintained by the GS biosynthesis regulators. It appears that atR1/MYB34 is an important mediator between the gene activities of the two clades. While it is very similar to the atR1-like clade members in terms of downstream gene targets, its expression is highly correlated with that of the MYB28-like clade members. Finally, we used the unique transgenic plants obtained here to show that AGs are likely more potent deterrents of the whitefly Bemisia tabaci compared with IGs. The influence on insect behavior raises an important question for future investigation of the functional aspect of our initial finding, which pointed to enriched expression of the MYB28-like clade genes in the abaxial domain of the Arabidopsis leaf

Genes (30):
MYB51, MYB28, THY-2, NIT1, BIOF, MOT1, AST91, SHM2, AOP3, MYB122, AK-HSDH II, MYB29, AK-HSDH I, SULTR3;1, POP2, THY-1, SKL2, ASP5, BIO2, SHM3, MYB76, CYP71A13, ADT1, ASN2, PAD3,
SDH1-1, TAT3, NIT2, AT1G03400, AT1G14810

Authors: Liming Lai and Xijin Ge
Collection: Literature
